ACTR1B: innate immunity interactions
Curated in InnateDB. Organism: Homo sapiens.

- APP physically associates with ACTR1B (physical association). protein array, PMID 21832049